Characterised fungal biosynthetic genes: arthripenoids (FunBGCs)

Organism: Nectria sp. Z14-w

Genes, in cluster order
- ntnI (AYO60869.1; 734 aa, +): terpene cyclase NtnI